Cd63 (MGI:MGI:99529)
GO-CAM causal activity model. Organism: Mus musculus.

Annotated activities:
- Cd63 acts causally upstream of or within regulation of potassium ion transmembrane transport [sequence orthology: PMID 15647390]
- Cd63 acts causally upstream of or within intracellular protein localization [sequence orthology: PMID 15647390]
- Cd63 has protein binding; input Atp12a [physical interaction: PMID 15647390]
Other statements:
- Cd63 (located in cell surface) [sequence orthology: GO_REF:0000008]
- Cd63 (located in endosome membrane) [sequence orthology: PMID 15229288]
- Cd63 (located in late endosome) [direct assay: PMID 27435297]
- Cd63 (located in lysosome) [direct assay: PMID 27435297]